WNT pathway promoting endometrial carcinogenesis
Chemoresistance and targeting of growth factors/cytokines signalling pathways: towards the development of effective therapeutic strategy for endometrial cancer. Fengjun Guo, et al. Am J Cancer Res. 2018;8(7):1317-1331. PMC6079151, F4

Candidate Homo sapiens genes, from OCR of the figure and alias matching: CTNNB1, APC, GSK3B
